Curated chemical-gene interactions, Comparative Toxicogenomics Database
Organism: Mus musculus

Effects on cell and tissue processes:
- the compound results in increased P-type sodium:potassium-exchanging transporter activity, in Brain, Synaptosomes (PMID 36104498)
- Acetylcysteine inhibits the reaction [the compound results in increased P-type sodium:potassium-exchanging transporter activity], in Brain, Synaptosomes (PMID 36104498)

Compound: 5-(glutathion-S-yl)methyldopamine (MeSH C096088)
